One subsystem of OptFlux repository model iYali4, a genome-scale metabolic model of Yarrowia lipolytica CLIB122: 11 reactions and 14 genes.

1. arabinose reductase, EC 1.1.1.21
   H+_p+1 + NADPH_C21H30N7O17P3 + L-arabinose_C5H10O5 → NADP(+)_C21H28N7O17P3 + L-arabinitol_C5H12O5  (cytoplasm)
   Genes: YALI0D07634g

2. D-arabinose 1-dehydrogenase (NADP), EC 1.1.1.117
   NADP(+)_C21H28N7O17P3 + D-arabinose_C5H10O5 → H+_p+1 + NADPH_C21H30N7O17P3 + D-arabinono-1,4-lactone_C5H8O5  (cytoplasm)
   Genes: YALI0A15906g or YALI0B07117g or YALI0B21780g or YALI0C09119g or YALI0C13508g or YALI0D04092g or YALI0E18348g or YALI0F06974g

3. xylose reductase, EC 1.1.1.21
   H+_p+1 + NADPH_C21H30N7O17P3 + D-xylose_C5H10O5 → NADP(+)_C21H28N7O17P3 + xylitol_C5H12O5  (cytoplasm)
   Genes: YALI0D07634g

4. xylitol dehydrogenase (D-xyulose-forming), EC 1.1.1.9
   NAD_C21H27N7O14P2 + xylitol_C5H12O5 → H+_p+1 + NADH_C21H29N7O14P2 + D-xylulose_C5H10O5  (cytoplasm)
   Genes: YALI0E12463g

5. UDP-glucose:NAD+ 6-oxidoreductase, EC 1.1.1.22
   UDP-D-glucose_C15H22N2O17P2 + H2O_H2O + 2 NAD_C21H27N7O14P2 ⇌ 3 H+_p+1 + 2 NADH_C21H29N7O14P2 + UDP-D-glucuronate  (cytoplasm)
   Genes: YALI0D02321g

6. erythrose reductase, EC 1.1.1.21
   H+_p+1 + NADH_C21H29N7O14P2 + erythrose ⇌ NAD_C21H27N7O14P2 + erythritol  (cytoplasm)

7. D-arabinose 1-dehydrogenase (NAD), EC 1.1.1.116
   NAD_C21H27N7O14P2 + D-arabinose_C5H10O5 → H+_p+1 + NADH_C21H29N7O14P2 + D-arabinono-1,4-lactone_C5H8O5  (cytoplasm)
   Genes: YALI0F30811g

8. arabinitol dehydrogenase, EC 1.1.1.11
   H+_p+1 + NADH_C21H29N7O14P2 + D-xylulose_C5H10O5 ⇌ NAD_C21H27N7O14P2 + D-arabinitol  (cytoplasm)

9. D-arabinono-1,4-lactone oxidase, EC 1.1.3.37
   oxygen_O2 + D-arabinono-1,4-lactone_C5H8O5 ⇌ hydrogen peroxide_H2O2 + dehydro-D-arabinono-1,4-lactone_C5H5O5  (cytoplasm)
   Genes: YALI0A21263g

10. xylulokinase
   ATP_C10H16N5O13P3 + D-xylulose_C5H10O5 → H+_p+1 + ADP_C10H15N5O10P2 + D-xylulose 5-phosphate_C5H11O8P  (cytoplasm)
   Genes: YALI0F10923g

11. erythrose kinase
   D-erythrose 4-phosphate_C4H9O7P + ADP_C10H15N5O10P2 ⇌ ATP_C10H16N5O13P3 + erythrose  (cytoplasm)

Genes: YALI0D07634g, YALI0A21263g, YALI0F30811g, YALI0A15906g, YALI0B07117g, YALI0B21780g, YALI0C09119g, YALI0C13508g, YALI0D04092g, YALI0E18348g, YALI0F06974g, YALI0E12463g, YALI0F10923g, YALI0D02321g

Subsystem: Pentose and glucuronate interconversions